Kinetic measurements of one enzymatic reaction
Mycobacterium tuberculosis: methyl-branched lipid omega-hydroxylase (EC 1.14.15.14), cyp124 (P9WPP3). Source: Biochemical and structural characterization of CYP124: a methyl-branched lipid omega-hydroxylase from Mycobacterium tuberculosis (PMID 19933331).
  forward direction

Reaction: CYP124 + Phytane <-> Enzyme-ligand complex (SABIO-RK)